EC 1.14.14.93: 3,9-dihydroxypterocarpan 6a-monooxygenase (BRENDA)
KEGG pathways: Biosynthesis of secondary metabolites; Isoflavonoid biosynthesis
MetaCyc pathways: (-)-glycinol biosynthesis

Protein:
- Glycine max [Kochs 1992, Hagmann 1984, Kochs 1989, Bonhoff 1986, Benveniste 1991, Schopfer 1998]

Natural substrates and products:
- (6aR,11aR)-3,9-dihydroxypterocarpan + [reduced NADPH-hemoprotein reductase] + O2 -> (6aS,11aS)-3,6a,9-trihydroxypterocarpan + [oxidized NADPH-hemoprotein reductase] + H2O (the product of the reaction is the biosynthetic precursor of the phytoalexin glyceollin in soybean); Glycine max [Hagmann 1984, Schopfer 1998]

Substrates and products:
- (6aR,11aR)-3,9-dihydroxypterocarpan + [reduced NADPH-hemoprotein reductase] + O2 -> (6aS,11aS)-3,6a,9-trihydroxypterocarpan + [oxidized NADPH-hemoprotein reductase] + H2O; Glycine max [Hagmann 1984, Bonhoff 1986, Schopfer 1998]

Cofactors:
- with NADH, ascorbic acid, FAD, FMN or 6,7-dimethyl-5,6,7,8-tetrahydropterine alone no activity can be detected; Glycine max [Hagmann 1984]
- cytochrome P450 (possibly a heme-thiolate protein); Glycine max [Kochs 1992, Hagmann 1984, Kochs 1989]
- FAD (at 0.05 mM with 0.05 mM FMN and 0.01 mM NADPH: 132% relative activity to NADPH alone); Glycine max [Hagmann 1984]
- FMN (at 0.05 mM with 0.05 mM FAD and 0.01 mM NADPH: 132% relative activity to NADPH alone); Glycine max [Hagmann 1984]

Metals and ions:
- Mg2+ (increases activity); Glycine max [Hagmann 1984]

Inhibitors (-):
- cytochrome c; Glycine max [Hagmann 1984]

KM:
- 0.0001 mM for (6aR,11aR)-3,9-dihydroxypterocarpan (recombinant enzyme expressed in yeast); Glycine max [Schopfer 1998]
- 0.00016 mM for (6aR,11aR)-3,9-dihydroxypterocarpan (enzyme from elicitor-treated soybean cells); Glycine max [Schopfer 1998]

Specific activity:
- 0.00006 µmol/min/mg (at 2 h after inoculation with zoospores from incompatible, heat resistant Phytophtora megasperma f. sp. glycinea); Glycine max [Bonhoff 1986]
- 0.00054 µmol/min/mg (at 8 h after inoculation with zoospores from incompatible, heat resistant Phytophtora megasperma f. sp. glycinea); Glycine max [Bonhoff 1986]

Localisation:
- microsome; Glycine max [Hagmann 1984, Kochs 1989, Schopfer 1998]

Source tissue:
- cell culture; Glycine max [Hagmann 1984, Kochs 1989, Schopfer 1998]
- seedling; Glycine max [Hagmann 1984, Bonhoff 1986]

Post-translational modification:
- glycoprotein; Glycine max [Kochs 1992]

Subunits:
- x * 55000, SDS-PAGE; Glycine max [Kochs 1992, Kochs 1989]

Molecular weight:
- 55000 Da (x * 55000, SDS-PAGE); Glycine max [Kochs 1992, Kochs 1989]

pH optimum:
- 7.2-8.2 (in Tris/HCl and potassium phosphate); Glycine max [Hagmann 1984]
- 7.4 (recombinant enzyme and soybean microsomes); Glycine max [Schopfer 1998]

Temperature optimum:
- 30 °C (recombinant enzyme and soybean microsomes); Glycine max [Schopfer 1998]
- 40 °C; Glycine max [Hagmann 1984]

Temperature range:
- 30 °C (75% of activity maximum at 30°C); Glycine max [Hagmann 1984]

Thermal stability:
- 30 °C (half-life: 9 min, in 0.08 M potassium phosphate buffer, pH 7.5, 14 mM 2-mercaptoethanol, 20% sucrose, crude enzyme extract); Glycine max [Hagmann 1984]

Storage:
- -70°C, storage of microsomes, 50% loss of activity in 3-4 weeks; Glycine max [Hagmann 1984]

Cloning:
- CYP93A1 cDNA isolated from elicitor-induced soybean cells encodes the enzyme, CYP93A1 expressed in Saccharomyces cerevisiae; Glycine max [Schopfer 1998]

Renaturation:
- three artichoke NADPH-cytochrome c reductase isoforms are able to reconstitute the enzyme with cytochrome P-450 purified from elicitor-challenged soybean cell cultures; Glycine max [Benveniste 1991]

References:
[Kochs 1992] Kochs, G.; Werck-Reichhart, D.; Grisebach, H. Further characterization of cytochrome P450 involved in phytoalexin synthesis in soybean: cytochrome P450 cinnamate 4-hydroxylase and 3,9-dihydroxypterocarpan 6a-hydroxylase (1992), Arch. Biochem. Biophys., 293, 187-194.
[Hagmann 1984] Hagmann, M.L.; Heller, W.; Grisebach, H. Induction of phytoalexin synthesis in soybean. Stereospecific 3,9-dihydroxypterocarpan 6a-hydroxylase from elicitor-induced soybean cell cultures (1984), Eur. J. Biochem., 142, 127-131.
[Kochs 1989] Kochs, G.; Grisebach, H. Phytoalexin synthesis in soybean: purification and reconstitution of cytochrome P450 3,9-dihydroxypterocarpan 6a-hydroxylase and separation from cytochrome P450 cinnamate 4-hydroxylase (1989), Arch. Biochem. Biophys., 273, 543-553.
[Bonhoff 1986] Bonhoff, A.; Loyal, R.; Ebel, J.; Grisebach, H. Race: Cultivar-specific induction of enzymes related to Phytoalexin biosynthesis in soybean roots following infection with Phytophtora megasperma f. sp. glycinea (1986), Arch. Biochem. Biophys., 246, 149-154.
[Benveniste 1991] Benveniste, I.; Lesot, A.; Hasenfratz, M.; Kochs, G.; Durst, F. Multiple forms of NADPH-cytochrome P450 reductase in higher plants (1991), Biochem. Biophys. Res. Commun., 177, 105-112.
[Schopfer 1998] Schopfer, C.R.; Kochs, G.; Lottspeich, F.; Ebel, J. Molecular characterization and functional expression of dihydroxypterocarpan 6a-hydroxylase, an enzyme specific for pterocarpanoid phytoalexin biosynthesis in soybean (Glycine max L.) (1998), FEBS Lett., 432, 182-186.